Organism: Mycoplasma mycoides subsp. mycoides SC (strain CCUG 32753 / NCTC 10114 / PG1)

Sub-pathway: glycine from L-serine
Step 1 of 1: Serine hydroxymethyltransferase, gene glyA (MSC_0894), UniProt Q6MS85, EC 2.1.2.1
  (6R)-5,10-methylene-5,6,7,8-tetrahydrofolate + glycine + H2O = (6S)-5,6,7,8-tetrahydrofolate + L-serine [RHEA:15481]
  Cofactors: pyridoxal 5'-phosphate
  Location: Cytoplasm
  Function: Catalyzes the reversible interconversion of serine and glycine with tetrahydrofolate (THF) serving as the one-carbon carrier. This reaction serves as the major source of one-carbon groups required for the biosynthesis of purines, thymidylate, methionine, and other important biomolecules. Also exhibits THF-independent aldolase activity toward beta-hydroxyamino acids, producing glycine and aldehydes, via a retro-aldol mechanism.
  Evidence for the pathway: by sequence model

Pathway: glycine biosynthesis (amino-acid biosynthesis) in Mycoplasma mycoides subsp. mycoides SC (strain CCUG 32753 / NCTC 10114 / PG1).
